Relations of Homo sapiens TTC23 in Comparative Toxicogenomics Database, through Pathway Commons
This database curates links between chemicals and genes. Its gene-to-gene pairs are inferred by rule, often only because both genes are linked to the same chemical, so the cited papers may not show a direct effect.

TTC23 has its expression controlled by NOG [PMID 27188386]; PPARA [PMID 19710929].
TTC23 has its state changed by AQP7 [PMID 11972053, 32406909]; AQP9 [PMID 11972053, 19341753, 32406909]; AS3MT [PMID 28537708, 32406909]; CTSL [PMID 23968587, 32406909]; GSTO1 [PMID 16930657, 32406909]; PNP [PMID 12928150, 19248796, 32406909]; SLCO1B1 [PMID 16479312, 32406909].
TTC23 is affected by 2,2',4,4',5,5'-hexachlorobiphenyl [PMID 23146750]; 2,2',4,4'-Tetrabromodiphenyl ether [PMID 23146750]; 2-palmitoylglycerol [PMID 37199045]; 5-aza-2'-deoxycytidine [PMID 23300844]; Aflatoxin B2 alpha [PMID 30157460]; Arsenic [PMID 25304211]; aflatoxin B1 [PMID 27153756, 30157460]; all-trans-retinoic acid [PMID 33167477]; arsenite(3-) [PMID 32406909]; atrazine [PMID 22378314]; benzo[a]pyrene [PMID 27901495]; benzo[e]pyrene [PMID 30157460]; bisphenol A [PMID 23146750, 25181051, 30816183, 32145629, 32528016]; cisplatin [PMID 23300844]; copper(II) sulfate [PMID 19549813]; dorsomorphin [PMID 27188386]; doxorubicin [PMID 29803840]; ethyl methanesulfonate [PMID 23649840]; methapyrilene [PMID 30157460]; paracetamol [PMID 26690555]; perfluorooctanoic acid [PMID 23146750]; pirinixic acid [PMID 19710929]; potassium chromate [PMID 22714537]; sunitinib [PMID 31533062]; trichostatin A [PMID 24935251].
TTC23 is affected by valproic acid [PMID 23179753, 24383497, 25064622, 25979313, 26272509, 27188386 and 2 more].
TTC23 is in a complex with G3BP1.